MNXR177992: sphingomyelin cholinephosphohydrolase

Reaction: Ceramides + H(+) + phosphocholine = Sphingomyelins + H2O
Mass and charge balanced.
Compounds:
- Ceramides (MNXM1106783; seedM:cpd26685), C4H7NO3*2, charge 0, SMILES [*]C(=O)N[C@@H](CO)[C@@H]([*])O
- H(+) (MNXM1; mnx:PROTON), H, charge 1, SMILES [H+]
- phosphocholine (MNXM229; chebi:295975), C5H13NO4P, charge -1, SMILES C[N+](C)(C)CCOP(=O)([O-])[O-]
- Sphingomyelins (MNXM682801; seedM:cpd28189), C9H19N2O6P*2, charge 0, SMILES [*]C(=O)N[C@@H](COP(=O)([O-])OCC[N+](C)(C)C)[C@@H]([*])O
- H2O (WATER; mnx:WATER), H2O, charge 0, SMILES [H]O[H]
EC numbers: 3.1.4.12 (sphingomyelin phosphodiesterase)

The same reaction in each source database:
- ModelSEED rxn27211 (sphingomyelin cholinephosphohydrolase; SPHINGOMYELIN-PHOSPHODIESTERASE-RXN.c; neutral sphingomyelinase; sphingomyelin phosphodiesterase): H2O + Sphingomyelins = H+ + Phosphocholine + Ceramides
